Regulon: Rv3833 regulon
Species: Mycobacterium tuberculosis H37Rv
Database: Abasy Atlas
Regulator gene: AraC family transcriptional regulator

Activated targets (1):
- Rv3833, AraC family transcriptional regulator: weak evidence

Targets with no stated sign (1):
- Rv3832c, hypothetical protein: weak evidence
